iSynCJ816: Heme Degradation
Organism: Synechocystis sp. PCC 6803
2 reactions and 3 genes.
The model file names no subsystems; reactions are grouped by the subsystem or pathway that their identifiers have in BiGG, VMH, KEGG or MetaCyc, so a group may be only a fragment of its pathway.

1. Heme oxygenase 1 (HOXG), EC 1.14.99.3
   5 H+ + 3 NADPH + 3 O2 + Protoheme C34H30FeN4O4 => Biliverdin cytosol + Carbon monoxide + Fe2+ + 3 H2O + 3 NADP+  (cytosol)
   Genes: SGL_RS03350 or SGL_RS10385

2. Nad(p)h biliverdin reductase (BILIRED), EC 1.3.1.24
   Biliverdin cytosol + H+ + NADPH => Bilirubin cytosol + NADP+  (cytosol)
   Genes: SGL_RS02995